Category: TRAIL (TNF/NGF)
Organism: Homo sapiens
Source: HPMR, subclass

Members (12):
1. EDAR, LTBR, RELT, TNFRSF10A, TNFRSF10B, TNFRSF10C, TNFRSF10D, TNFRSF12A, TNFRSF1B, TRAF2, TRAF3, TRAF5